Organism: Saccharomyces cerevisiae S288C
Source: Saccharomyces Genome Database

Targets (127):
- RDN25-1, 25S ribosomal RNA: microarray RNA expression level
- SNR79 (snR79), ncRNA: chromatin immunoprecipitation-chip
- PSK1 (YAL017W), serine/threonine protein kinase PSK1: chromatin immunoprecipitation-chip
- LDS1 (YAL018C), Lds1p: chromatin immunoprecipitation-chip
- FMP23 (YBR047W), Fmp23p: chromatin immunoprecipitation-chip, cellular response to heat
- RPS11B (YBR048W), 40S ribosomal protein uS17 RPS11B: chromatin immunoprecipitation-chip, cellular response to heat
- NRG2 (YBR066C), Nrg2p: chromatin immunoprecipitation-chip, cellular response to heat
- ALG14 (YBR070C), N-acetylglucosaminyldiphosphodolichol N-acetylglucosaminyltransferase anchoring subunit ALG14: chromatin immunoprecipitation-chip, cellular response to heat
- ECM33 (YBR078W), Ecm33p: chromatin immunoprecipitation-chip, cellular response to heat
- ICS2 (YBR157C), Ics2p: chromatin immunoprecipitation-chip
- AMN1 (YBR158W), Amn1p: chromatin immunoprecipitation-chip
- PGI1 (YBR196C), glucose-6-phosphate isomerase: chromatin immunoprecipitation-chip, cellular response to heat
- POF1 (YCL047C), nicotinamide-nucleotide adenylyltransferase: chromatin immunoprecipitation-chip, cellular response to heat
- PRP9 (YDL030W), SF3a splicing factor complex subunit PRP9: chromatin immunoprecipitation-chip
- ASM4 (YDL088C), FG-nucleoporin ASM4: chromatin immunoprecipitation-chip, cellular response to heat
- CYK3 (YDL117W), Cyk3p: chromatin immunoprecipitation-chip
- HEM25 (YDL119C), Hem25p: chromatin immunoprecipitation-chip
- PCL2 (YDL127W), cyclin PCL2: chromatin immunoprecipitation-chip
- RPL35B (YDL136W), 60S ribosomal protein uL29 RPL35B: chromatin immunoprecipitation-chip, cellular response to heat
- PAR32 (YDL173W), Par32p: chromatin immunoprecipitation-chip
- DLD1 (YDL174C), D-lactate dehydrogenase: chromatin immunoprecipitation-chip
- PCL9 (YDL179W), Pcl9p: chromatin immunoprecipitation-chip
- RPL41A (YDL184C), 60S ribosomal protein eL41 RPL41A: microarray RNA expression level
- NOP6 (YDL213C), Nop6p: chromatin immunoprecipitation-chip, cellular response to heat
- SHS1 (YDL225W), septin SHS1: chromatin immunoprecipitation-chip
- GCS1 (YDL226C), GTPase-activating protein GCS1: chromatin immunoprecipitation-chip
- HO (YDL227C), Hop: chromatin immunoprecipitation-chip
- PDC2 (YDR081C), Pdc2p: chromatin immunoprecipitation-chip, cellular response to heat
- DPB4 (YDR121W), DNA polymerase epsilon noncatalytic subunit: chromatin immunoprecipitation-chip, cellular response to heat
- SWF1 (YDR126W), palmitoyltransferase SWF1: chromatin immunoprecipitation-chip, cellular response to heat
- MRX16 (YDR132C), Mrx16p: chromatin immunoprecipitation-chip, cellular response to heat
- ENT5 (YDR153C), Ent5p: chromatin immunoprecipitation-chip, cellular response to heat
- GIC2 (YDR309C), Gic2p: chromatin immunoprecipitation-chip, cellular response to heat
- NCB2 (YDR397C), negative cofactor 2 transcription regulator complex subunit NCB2: chromatin immunoprecipitation-chip
- UTP5 (YDR398W), Utp5p: chromatin immunoprecipitation-chip
- YDR444W, putative hydrolase: microarray RNA expression level
- UGO1 (YDR470C), mitofusin complex protein UGO1: chromatin immunoprecipitation-chip, cellular response to heat
- MXR1 (YER042W), peptide-methionine-S-sulfoxide reductase: chromatin immunoprecipitation-chip, cellular response to heat
- YFL040W, uncharacterized protein: chromatin immunoprecipitation-chip, cellular response to heat
- IGD1 (YFR017C), Igd1p: chromatin immunoprecipitation-chip
- RPL29 (YFR032C-A), 60S ribosomal protein eL29 RPL29: chromatin immunoprecipitation-chip, cellular response to heat
- IRC7 (YFR055W), cysteine-S-conjugate beta-lyase IRC7: microarray RNA expression level
- SCW11 (YGL028C), putative glucan endo-1,3-beta-D-glucosidase: chromatin immunoprecipitation-chip
- MF(ALPHA)2 (YGL089C), Mf(Alpha)2p: microarray RNA expression level
- YGL108C, uncharacterized protein: chromatin immunoprecipitation-chip
- BUD9 (YGR041W), Bud9p: chromatin immunoprecipitation-chip
- ERG25 (YGR060W), methylsterol monooxygenase: chromatin immunoprecipitation-chip
- PIL1 (YGR086C), lipid-binding protein PIL1: chromatin immunoprecipitation-chip
- CRH1 (YGR189C), transglycosylase: chromatin immunoprecipitation-chip
- YPP1 (YGR198W), Ypp1p: chromatin immunoprecipitation-chip, cellular response to heat
- PUP2 (YGR253C), proteasome core particle subunit alpha 5: chromatin immunoprecipitation-chip
- ENO1 (YGR254W), phosphopyruvate hydratase ENO1: chromatin immunoprecipitation-chip
- YGR266W, uncharacterized protein: chromatin immunoprecipitation-chip, cellular response to heat
- INM1 (YHR046C), inositol monophosphate 1-phosphatase INM1: chromatin immunoprecipitation-chip, cellular response to heat
- YNG2 (YHR090C), histone acetyltransferase YNG2: chromatin immunoprecipitation-chip, cellular response to heat
- KIC1 (YHR102W), putative serine/threonine protein kinase KIC1: chromatin immunoprecipitation-chip, cellular response to heat
- OYE2 (YHR179W), NADPH dehydrogenase: chromatin immunoprecipitation-chip, cellular response to heat
- TIR3 (YIL011W), Tir3p: chromatin immunoprecipitation-chip, cellular response to heat
- PCL7 (YIL050W), Pcl7p: chromatin immunoprecipitation-chip
- MMF1 (YIL051C), isoleucine biosynthesis protein MMF1: chromatin immunoprecipitation-chip
- XBP1 (YIL101C), Xbp1p: chromatin immunoprecipitation-chip, cellular response to heat
- HIS5 (YIL116W), histidinol-phosphate transaminase: chromatin immunoprecipitation-chip, cellular response to heat
- TPM2 (YIL138C), tropomyosin TPM2: chromatin immunoprecipitation-chip, cellular response to heat
- AIM21 (YIR003W), Aim21p: chromatin immunoprecipitation-chip, cellular response to heat
- DJP1 (YIR004W), Djp1p: chromatin immunoprecipitation-chip
- SCP160 (YJL080C), Scp160p: chromatin immunoprecipitation-chip
- PAM16 (YJL104W), import motor complex subunit PAM16: chromatin immunoprecipitation-chip, cellular response to heat
- DPI8 (YJL133C-A), Dpi8p: chromatin immunoprecipitation-chip, cellular response to heat
- HSP150 (YJL159W), heat shock protein HSP150: chromatin immunoprecipitation-chip, cellular response to heat; chromatin immunoprecipitation-chip
- PIR5 (YJL160C), beta-1,3-glucan linked protein: chromatin immunoprecipitation-chip
- PIR3 (YKL163W), beta-1,3-glucan linked protein: chromatin immunoprecipitation-chip
- PIR1 (YKL164C), beta-1,3-glucan linked protein: chromatin immunoprecipitation-chip
- YKL177W: microarray RNA expression level
- RPL17A (YKL180W), 60S ribosomal protein uL22 RPL17A: chromatin immunoprecipitation-chip, cellular response to heat
- ASH1 (YKL185W), DNA-binding transcription repressor ASH1: chromatin immunoprecipitation-chip
- MTR2 (YKL186C), Mtr2p: chromatin immunoprecipitation-chip
- MET1 (YKR069W), uroporphyrinogen-III C-methyltransferase: chromatin immunoprecipitation-chip, cellular response to heat
- SEN2 (YLR105C), tRNA splicing endonuclease subunit SEN2: chromatin immunoprecipitation-chip
- YLR162W, uncharacterized protein: microarray RNA expression level
- RRT15 (YLR162W-A), Rrt15p: microarray RNA expression level
- RPS31 (YLR167W), ubiquitin-40S ribosomal protein eS31 RPS31 fusion protein: chromatin immunoprecipitation-chip, cellular response to heat
- NCW2 (YLR194C), Ncw2p: chromatin immunoprecipitation-chip
- RPS28B (YLR264W), 40S ribosomal protein eS28 RPS28B: chromatin immunoprecipitation-chip, cellular response to heat
- CTS1 (YLR286C), chitinase: chromatin immunoprecipitation-chip
- EXG1 (YLR300W), glucan 1,3-beta-glucosidase: chromatin immunoprecipitation-chip, cellular response to heat
- LSM3 (YLR438C-A), U4/U6-U5 snRNP complex subunit LSM3: chromatin immunoprecipitation-chip
- MRPL4 (YLR439W), mitochondrial 54S ribosomal protein uL29m MRPL4: chromatin immunoprecipitation-chip
- DUS1 (YML080W), tRNA dihydrouridine synthase: chromatin immunoprecipitation-chip, cellular response to heat
- PML39 (YML107C), Pml39p: microarray RNA expression level
- BUL2 (YML111W), ubiquitin-ubiquitin ligase BUL2: chromatin immunoprecipitation-chip
- ISF1 (YMR081C), Isf1p: chromatin immunoprecipitation-chip, cellular response to heat
- NCW1 (YMR122W-A), Ncw1p: chromatin immunoprecipitation-chip, cellular response to heat
- HOR7 (YMR251W-A), Hor7p: chromatin immunoprecipitation-chip
- TPS3 (YMR261C), trehalose 6-phosphate synthase/phosphatase complex subunit: chromatin immunoprecipitation-chip
- YMR262W, putative endodeoxyribonuclease: chromatin immunoprecipitation-chip
- DSK2 (YMR276W), ubiquitin domain-containing protein DSK2: chromatin immunoprecipitation-chip, cellular response to heat
- PUB1 (YNL016W), Pub1p: chromatin immunoprecipitation-chip, cellular response to heat
- NOP2 (YNL061W), rRNA (cytosine-C5-)-methyltransferase NOP2: chromatin immunoprecipitation-chip, cellular response to heat
- NIS1 (YNL078W), Nis1p: chromatin immunoprecipitation-chip
- TPM1 (YNL079C), tropomyosin TPM1: chromatin immunoprecipitation-chip
- YGP1 (YNL160W), Ygp1p: chromatin immunoprecipitation-chip
- CHS1 (YNL192W), chitin synthase CHS1: chromatin immunoprecipitation-chip
- KEX2 (YNL238W), kexin KEX2: chromatin immunoprecipitation-chip
- EGT2 (YNL327W), Egt2p: chromatin immunoprecipitation-chip
- MDJ2 (YNL328C), Mdj2p: chromatin immunoprecipitation-chip
- LRO1 (YNR008W), phospholipid:diacylglycerol acyltransferase: chromatin immunoprecipitation-chip, cellular response to heat
- BRX1 (YOL077C), ribosome biogenesis protein BRX1: chromatin immunoprecipitation-chip, cellular response to heat
- HPF1 (YOL155C), mannoprotein: microarray RNA expression level
- RPS7A (YOR096W), 40S ribosomal protein eS7 RPS7A: chromatin immunoprecipitation-chip, cellular response to heat
- RUP1 (YOR138C), Rup1p: chromatin immunoprecipitation-chip
- SFL1 (YOR140W), Sfl1p: chromatin immunoprecipitation-chip
- THI80 (YOR143C), thiamine diphosphokinase: chromatin immunoprecipitation-chip, cellular response to heat
- MDM32 (YOR147W), Mdm32p: chromatin immunoprecipitation-chip, cellular response to heat
- RPS10A (YOR293W), 40S ribosomal protein eS10 RPS10A: chromatin immunoprecipitation-chip, cellular response to heat
- PRT1 (YOR361C), translation initiation factor eIF3 core subunit b: chromatin immunoprecipitation-chip, cellular response to heat
- RPS12 (YOR369C), 40S ribosomal protein eS12 RPS12: chromatin immunoprecipitation-chip, cellular response to heat
- FIT2 (YOR382W), Fit2p: microarray RNA expression level
- LCL1 (YPL056C), Lcl1p: chromatin immunoprecipitation-chip, cellular response to heat
- YDC1 (YPL087W), alkaline dihydroceramidase: chromatin immunoprecipitation-chip, cellular response to heat
- SSU1 (YPL092W), Ssu1p: chromatin immunoprecipitation-chip, cellular response to heat
- TGS1 (YPL157W), RNA methyltransferase: chromatin immunoprecipitation-chip
- AIM44 (YPL158C), Aim44p: chromatin immunoprecipitation-chip
- RPL7B (YPL198W), 60S ribosomal protein uL30 RPL7B: chromatin immunoprecipitation-chip, cellular response to heat
- RPA135 (YPR010C), DNA-directed RNA polymerase I core subunit RPA135: chromatin immunoprecipitation-chip, cellular response to heat
- GLD1 (YPR109W), Gld1p: chromatin immunoprecipitation-chip, cellular response to heat
- RPS23B (YPR132W), 40S ribosomal protein uS12 RPS23B: chromatin immunoprecipitation-chip, cellular response to heat
- DPM1 (YPR183W), dolichyl-phosphate beta-D-mannosyltransferase: chromatin immunoprecipitation-chip

Regulator: SWI5
Regulator gene: YDR146C, DNA-binding transcription factor SWI5
